AIP1-ASK1-HIPK1 complex
Bos taurus, CORUM

TNFalpha induces desumoylation and subsequent cytoplasm translocation of HIPK1 leading to association of HIPK1 with the AIP1-ASK1 complex (PMID:15701637).

Synonyms: HIPK1-AIP1-ASK1 complex
Functions: regulation of JNK cascade
Cell line: BAEC cells
Purification: coimmunoprecipitation
Reference: PMID 15701637

Subunits (3):
- AI (Atherogenic index): Homeodomain interacting protein kinase 1
- DAB2IP (DAB2 interacting protein): DAB2 interacting protein
- HIPK1 (homeodomain interacting protein kinase 1): Mitogen-activated protein kinase kinase kinase 5
